MNXR205147: reaction in the MetaNetX namespace

Reaction: diglyceride + Fatty-Acid-Ld-Tg3-Pool = Triacylglycerol-Ld-Pool + H2O
Not balanced or not checked.
Compounds:
- diglyceride (MNXM1560580; vmhM:dag_hs), C47H68O5, charge 0, SMILES CCC=CCC=CCC=CCC=CCC=CCC=CCCC(=O)OCC(CO)OC(=O)CCC=CCC=CCC=CCC=CCC=CCC=CCC
- Fatty-Acid-Ld-Tg3-Pool (MNXM1563672; vmhM:HC02063), CHO2*, charge 0, SMILES [*]C(=O)O
- Triacylglycerol-Ld-Pool (MNXM1563845; vmhM:M02958), C6H5O6*3, charge 0, SMILES [*]C(=O)OCC(COC([*])=O)OC([*])=O
- H2O (WATER; mnx:WATER), H2O, charge 0, SMILES [H]O[H]

The same reaction in each source database:
- VMH HMR_0665: Water + Triacylglycerol-Ld-Pool => diglyceride + Fatty-Acid-Ld-Tg3-Pool
